MNXR137554: Mycolic-Acid-Condensation

Reaction: cis-39-C58oyl-AMP + Carboxy hexacosanoyl-CoA + H2O = CO2 + CoA + AMP + methoxy-meroacid-3-mycolate
Not balanced or not checked.

The same reaction in each source database:
- ModelSEED rxn13513 (Mycolic-Acid-Condensation; MYCON6): H2O + carboxy hexacosanoyl-CoA + cis-39-C58oyl-AMP = CoA + CO2 + AMP + methoxy-meroacid-3-mycolate
